Category: Transitional cell carcinoma of bladder
Organism: Homo sapiens
Source: DisGeNet, disease

Members (4):
BCR, FLT1, KRAS, RET